Caption: A scheme of ERECTA signaling regulates BRs transduction pathway to activate BZR1 transcription factor to inhibit companion cells fate transition. EPFLs-ERECTA signaling is involved in the regulation of the BRs-BRI1 signal transduction pathway to activate the BZR1 transcription factor family. By dephosphorylating BZR1 into the nucleus and instantaneously activating WRKY23 and NSN1 expression, companion cells are inhibited from acquiring MMC fate. This results in only one MMC but does not regulate entry into meiosis. SWR1 and H3K4me3 histone modification SDG2 activates BZR1 to promote the deposition of H2A.Z at downstream target genes SE, HYL1, and DCL1 to activate the expression of these genes. This regulation ensures that only a single cell in the ovule primordium acquires the MMC fate and limits only one MMC to enter the decelerating division to form an FM. cc, companion cells
Paper: Advances in ERECTA Family Regulation of Female Gametophyte Development in Arabidopsis thaliana. Han Su, et al. Plants (Basel). 2025 Jul;14(13). PMC12251741, F2
Pathway figure: Scheme of ERECTA signaling regulates BRs transduction pathway to activate BZR1 transcription factor to inhibit companion cells fate transition
